Curated chemical-gene interactions, Comparative Toxicogenomics Database (part 5 of 14)
Organism: Homo sapiens

- [Gasoline results in increased abundance of [Particulate Matter co-treated with the compound]] which results in increased expression of EPAS1 mRNA (PMID 29432896)
- [[Gasoline co-treated with 1-Butanol] results in increased abundance of [Particulate Matter co-treated with the compound]] which results in increased expression of EPB41L4A-AS1 mRNA (PMID 29432896)
- [[Gasoline co-treated with Ethanol] results in increased abundance of [Particulate Matter co-treated with the compound]] which results in increased expression of EPB41L4A-AS1 mRNA (PMID 29432896)
- [Gasoline results in increased abundance of [Particulate Matter co-treated with the compound]] which results in increased expression of EPB41L4A-AS1 mRNA (PMID 29432896)
- [[Gasoline co-treated with 1-Butanol] results in increased abundance of [Particulate Matter co-treated with the compound]] which results in increased expression of EPCAM mRNA (PMID 29432896)
- [Gasoline results in increased abundance of [Particulate Matter co-treated with the compound]] which results in increased expression of EPCAM mRNA (PMID 29432896)
- [[Gasoline co-treated with 1-Butanol] results in increased abundance of [Particulate Matter co-treated with the compound]] which results in increased expression of EPHA2 mRNA (PMID 29432896)
- EPHX1 gene polymorphism affects the susceptibility to the compound (PMID 15061915, 15466980)
- EPHX1 protein polymorphism affects the susceptibility to the compound (PMID 15355699)
- EPHX1 protein polymorphism results in decreased metabolism of the compound (PMID 15917149)
- EPHX1 protein polymorphism results in increased metabolism of the compound (PMID 15917149)
- [[Gasoline co-treated with Ethanol] results in increased abundance of [Particulate Matter co-treated with the compound]] which results in decreased expression of EPM2AIP1 mRNA (PMID 29432896)
- [[Gasoline co-treated with isobutyl alcohol] results in increased abundance of [Particulate Matter co-treated with the compound]] which results in increased expression of ERH mRNA (PMID 29432896)
- [[Gasoline co-treated with Ethanol] results in increased abundance of [Particulate Matter co-treated with the compound]] which results in decreased expression of ERRFI1 mRNA (PMID 29432896)
- [[Gasoline co-treated with 1-Butanol] results in increased abundance of [Particulate Matter co-treated with the compound]] which results in increased expression of ETS1 mRNA (PMID 29432896)
- [[Gasoline co-treated with Ethanol] results in increased abundance of [Particulate Matter co-treated with the compound]] which results in increased expression of ETS1 mRNA (PMID 29432896)
- [[Gasoline co-treated with isobutyl alcohol] results in increased abundance of [Particulate Matter co-treated with the compound]] which results in decreased expression of EXOC2 mRNA (PMID 29432896)
- [[Gasoline co-treated with 1-Butanol] results in increased abundance of [Particulate Matter co-treated with the compound]] which results in increased expression of EXOC3 mRNA (PMID 29432896)
- [[Gasoline co-treated with Ethanol] results in increased abundance of [Particulate Matter co-treated with the compound]] which results in increased expression of EXOC3 mRNA (PMID 29432896)
- [Gasoline results in increased abundance of [Particulate Matter co-treated with the compound]] which results in increased expression of EXOC3 mRNA (PMID 29432896)
- [[Gasoline co-treated with isobutyl alcohol] results in increased abundance of [Particulate Matter co-treated with the compound]] which results in decreased expression of EXOSC2 mRNA (PMID 29432896)
- [[Gasoline co-treated with 1-Butanol] results in increased abundance of [Particulate Matter co-treated with the compound]] which results in increased expression of EXOSC5 mRNA (PMID 29432896)
- [[Gasoline co-treated with 1-Butanol] results in increased abundance of [Particulate Matter co-treated with the compound]] which results in decreased expression of EXOSC8 mRNA (PMID 29432896)
- [[Gasoline co-treated with 1-Butanol] results in increased abundance of [Particulate Matter co-treated with the compound]] which results in increased expression of EXT1 mRNA (PMID 29432896)
- [[Gasoline co-treated with isobutyl alcohol] results in increased abundance of [Particulate Matter co-treated with the compound]] which results in decreased expression of EZR mRNA (PMID 29432896)
- [[Gasoline co-treated with 1-Butanol] results in increased abundance of [Particulate Matter co-treated with the compound]] which results in increased expression of F2RL1 mRNA (PMID 29432896)
- [[Gasoline co-treated with Ethanol] results in increased abundance of [Particulate Matter co-treated with the compound]] which results in increased expression of F2RL1 mRNA (PMID 29432896)
- [[Gasoline co-treated with isobutyl alcohol] results in increased abundance of [Particulate Matter co-treated with the compound]] which results in increased expression of F2RL1 mRNA (PMID 29432896)
- [Gasoline results in increased abundance of [Particulate Matter co-treated with the compound]] which results in increased expression of F2RL1 mRNA (PMID 29432896)
- [[Gasoline co-treated with 1-Butanol] results in increased abundance of [Particulate Matter co-treated with the compound]] which results in increased expression of F3 mRNA (PMID 29432896)
- [[Gasoline co-treated with Ethanol] results in increased abundance of [Particulate Matter co-treated with the compound]] which results in increased expression of F3 mRNA (PMID 29432896)
- [[Gasoline co-treated with isobutyl alcohol] results in increased abundance of [Particulate Matter co-treated with the compound]] which results in increased expression of F3 mRNA (PMID 29432896)
- [Gasoline results in increased abundance of [Particulate Matter co-treated with the compound]] which results in increased expression of F3 mRNA (PMID 29432896)
- [[Gasoline co-treated with Ethanol] results in increased abundance of [Particulate Matter co-treated with the compound]] which results in increased expression of FAAP100 mRNA (PMID 29432896)
- [[Gasoline co-treated with 1-Butanol] results in increased abundance of [Particulate Matter co-treated with the compound]] which results in increased expression of FAAP20 mRNA (PMID 29432896)
- [[Gasoline co-treated with Ethanol] results in increased abundance of [Particulate Matter co-treated with the compound]] which results in increased expression of FAAP20 mRNA (PMID 29432896)
- [Gasoline results in increased abundance of [Particulate Matter co-treated with the compound]] which results in decreased expression of FADS2 mRNA (PMID 29432896)
- [[Gasoline co-treated with 1-Butanol] results in increased abundance of [Particulate Matter co-treated with the compound]] which results in increased expression of FAM110A mRNA (PMID 29432896)
- [[Gasoline co-treated with 1-Butanol] results in increased abundance of [Particulate Matter co-treated with the compound]] which results in decreased expression of FAM111A mRNA (PMID 29432896)
- [[Gasoline co-treated with Ethanol] results in increased abundance of [Particulate Matter co-treated with the compound]] which results in decreased expression of FAM111A mRNA (PMID 29432896)
- [[Gasoline co-treated with 1-Butanol] results in increased abundance of [Particulate Matter co-treated with the compound]] which results in decreased expression of FAM153B mRNA (PMID 29432896)
- [[Gasoline co-treated with Ethanol] results in increased abundance of [Particulate Matter co-treated with the compound]] which results in increased expression of FAM167A mRNA (PMID 29432896)
- [[Gasoline co-treated with 1-Butanol] results in increased abundance of [Particulate Matter co-treated with the compound]] which results in increased expression of FAM174A mRNA (PMID 29432896)
- [[Gasoline co-treated with 1-Butanol] results in increased abundance of [Particulate Matter co-treated with the compound]] which results in increased expression of FAM20C mRNA (PMID 29432896)
- [[Gasoline co-treated with isobutyl alcohol] results in increased abundance of [Particulate Matter co-treated with the compound]] which results in decreased expression of FAM217B mRNA (PMID 29432896)
- [[Gasoline co-treated with isobutyl alcohol] results in increased abundance of [Particulate Matter co-treated with the compound]] which results in decreased expression of FAM46B mRNA (PMID 29432896)
- [[Gasoline co-treated with 1-Butanol] results in increased abundance of [Particulate Matter co-treated with the compound]] which results in decreased expression of FAM65B mRNA (PMID 29432896)
- [[Gasoline co-treated with isobutyl alcohol] results in increased abundance of [Particulate Matter co-treated with the compound]] which results in decreased expression of FAM65B mRNA (PMID 29432896)
- [[Gasoline co-treated with 1-Butanol] results in increased abundance of [Particulate Matter co-treated with the compound]] which results in increased expression of FAM83A mRNA (PMID 29432896)
- [Gasoline results in increased abundance of [Particulate Matter co-treated with the compound]] which results in increased expression of FAM83A mRNA (PMID 29432896)
- [[Gasoline co-treated with 1-Butanol] results in increased abundance of [Particulate Matter co-treated with the compound]] which results in increased expression of FAM83H mRNA (PMID 29432896)
- [Gasoline results in increased abundance of [Particulate Matter co-treated with the compound]] which results in increased expression of FAM83H mRNA (PMID 29432896)
- [[Gasoline co-treated with isobutyl alcohol] results in increased abundance of [Particulate Matter co-treated with the compound]] which results in increased expression of FAM98A mRNA (PMID 29432896)
- [Gasoline results in increased abundance of [Particulate Matter co-treated with the compound]] which results in decreased expression of FANCD2 mRNA (PMID 29432896)
- [[Gasoline co-treated with isobutyl alcohol] results in increased abundance of [Particulate Matter co-treated with the compound]] which results in decreased expression of FANCE mRNA (PMID 29432896)
- [[Gasoline co-treated with isobutyl alcohol] results in increased abundance of [Particulate Matter co-treated with the compound]] which results in decreased expression of FANCL mRNA (PMID 29432896)
- [Gasoline results in increased abundance of [Particulate Matter co-treated with the compound]] which results in decreased expression of FANCL mRNA (PMID 29432896)
- [[Gasoline co-treated with 1-Butanol] results in increased abundance of [Particulate Matter co-treated with the compound]] which results in increased expression of FBLN1 mRNA (PMID 29432896)
- [[Gasoline co-treated with 1-Butanol] results in increased abundance of [Particulate Matter co-treated with the compound]] which results in increased expression of FBXL5 mRNA (PMID 29432896)
- [[Gasoline co-treated with Ethanol] results in increased abundance of [Particulate Matter co-treated with the compound]] which results in increased expression of FBXO2 mRNA (PMID 29432896)
- [[Gasoline co-treated with isobutyl alcohol] results in increased abundance of [Particulate Matter co-treated with the compound]] which results in increased expression of FBXO2 mRNA (PMID 29432896)
- [[Gasoline co-treated with isobutyl alcohol] results in increased abundance of [Particulate Matter co-treated with the compound]] which results in increased expression of FBXW5 mRNA (PMID 29432896)
- [Gasoline results in increased abundance of [Particulate Matter co-treated with the compound]] which results in increased expression of FCAR mRNA (PMID 29432896)
- [[Gasoline co-treated with 1-Butanol] results in increased abundance of [Particulate Matter co-treated with the compound]] which results in increased expression of FCMR mRNA (PMID 29432896)
- [[Gasoline co-treated with 1-Butanol] results in increased abundance of [Particulate Matter co-treated with the compound]] which results in decreased expression of FDFT1 mRNA (PMID 29432896)
- [[Gasoline co-treated with Ethanol] results in increased abundance of [Particulate Matter co-treated with the compound]] which results in decreased expression of FDFT1 mRNA (PMID 29432896)
- [Gasoline results in increased abundance of [Particulate Matter co-treated with the compound]] which results in decreased expression of FDFT1 mRNA (PMID 29432896)
- [[Gasoline co-treated with 1-Butanol] results in increased abundance of [Particulate Matter co-treated with the compound]] which results in increased expression of FEZ1 mRNA (PMID 29432896)
- [[Gasoline co-treated with Ethanol] results in increased abundance of [Particulate Matter co-treated with the compound]] which results in increased expression of FEZ1 mRNA (PMID 29432896)
- [[Gasoline co-treated with isobutyl alcohol] results in increased abundance of [Particulate Matter co-treated with the compound]] which results in increased expression of FEZ1 mRNA (PMID 29432896)
- [Gasoline results in increased abundance of [Particulate Matter co-treated with the compound]] which results in increased expression of FEZ1 mRNA (PMID 29432896)
- [[Gasoline co-treated with 1-Butanol] results in increased abundance of [Particulate Matter co-treated with the compound]] which results in increased expression of FGFR3 mRNA (PMID 29432896)
- [[Gasoline co-treated with Ethanol] results in increased abundance of [Particulate Matter co-treated with the compound]] which results in increased expression of FGFR3 mRNA (PMID 29432896)
- [[Gasoline co-treated with isobutyl alcohol] results in increased abundance of [Particulate Matter co-treated with the compound]] which results in increased expression of FGFR3 mRNA (PMID 29432896)
- [Gasoline results in increased abundance of [Particulate Matter co-treated with the compound]] which results in increased expression of FGFR3 mRNA (PMID 29432896)
- [[Gasoline co-treated with isobutyl alcohol] results in increased abundance of [Particulate Matter co-treated with the compound]] which results in increased expression of FGL1 mRNA (PMID 29432896)
- [[Gasoline co-treated with 1-Butanol] results in increased abundance of [Particulate Matter co-treated with the compound]] which results in decreased expression of FKBP14 mRNA (PMID 29432896)
- [[Gasoline co-treated with 1-Butanol] results in increased abundance of [Particulate Matter co-treated with the compound]] which results in increased expression of FKBP1A mRNA (PMID 29432896)
- [[Gasoline co-treated with 1-Butanol] results in increased abundance of [Particulate Matter co-treated with the compound]] which results in decreased expression of FKBP4 mRNA (PMID 29432896)
- [Gasoline results in increased abundance of [Particulate Matter co-treated with the compound]] which results in decreased expression of FKBP4 mRNA (PMID 29432896)
- [[Gasoline co-treated with 1-Butanol] results in increased abundance of [Particulate Matter co-treated with the compound]] which results in decreased expression of FKBP5 mRNA (PMID 29432896)
- [[Gasoline co-treated with Ethanol] results in increased abundance of [Particulate Matter co-treated with the compound]] which results in increased expression of FLNA mRNA (PMID 29432896)
- [Gasoline results in increased abundance of [Particulate Matter co-treated with the compound]] which results in decreased expression of FMC1 mRNA (PMID 29432896)
- [[Gasoline co-treated with isobutyl alcohol] results in increased abundance of [Particulate Matter co-treated with the compound]] which results in decreased expression of FNBP1 mRNA (PMID 29432896)
- [Gasoline results in increased abundance of [Particulate Matter co-treated with the compound]] which results in decreased expression of FNIP1 mRNA (PMID 29432896)
- [[Gasoline co-treated with 1-Butanol] results in increased abundance of [Particulate Matter co-treated with the compound]] which results in increased expression of FOS mRNA (PMID 29432896)
- [[Gasoline co-treated with Ethanol] results in increased abundance of [Particulate Matter co-treated with the compound]] which results in increased expression of FOS mRNA (PMID 29432896)
- [[Gasoline co-treated with isobutyl alcohol] results in increased abundance of [Particulate Matter co-treated with the compound]] which results in increased expression of FOS mRNA (PMID 29432896)
- [Gasoline results in increased abundance of [Particulate Matter co-treated with the compound]] which results in increased expression of FOS mRNA (PMID 29432896)
- [[Gasoline co-treated with 1-Butanol] results in increased abundance of [Particulate Matter co-treated with the compound]] which results in increased expression of FOSL1 mRNA (PMID 29432896)
- [[Gasoline co-treated with Ethanol] results in increased abundance of [Particulate Matter co-treated with the compound]] which results in increased expression of FOSL1 mRNA (PMID 29432896)
- [[Gasoline co-treated with isobutyl alcohol] results in increased abundance of [Particulate Matter co-treated with the compound]] which results in increased expression of FOSL1 mRNA (PMID 29432896)
- [Gasoline results in increased abundance of [Particulate Matter co-treated with the compound]] which results in increased expression of FOSL1 mRNA (PMID 29432896)
- [[Gasoline co-treated with 1-Butanol] results in increased abundance of [Particulate Matter co-treated with the compound]] which results in decreased expression of FOXA1 mRNA (PMID 29432896)
- [Gasoline results in increased abundance of [Particulate Matter co-treated with the compound]] which results in decreased expression of FOXA1 mRNA (PMID 29432896)
- [[Gasoline co-treated with 1-Butanol] results in increased abundance of [Particulate Matter co-treated with the compound]] which results in increased expression of FOXA2 mRNA (PMID 29432896)
- [Gasoline results in increased abundance of [Particulate Matter co-treated with the compound]] which results in increased expression of FOXC2 mRNA (PMID 29432896)
- [[Gasoline co-treated with isobutyl alcohol] results in increased abundance of [Particulate Matter co-treated with the compound]] which results in decreased expression of FOXJ2 mRNA (PMID 29432896)
- [[Gasoline co-treated with isobutyl alcohol] results in increased abundance of [Particulate Matter co-treated with the compound]] which results in decreased expression of FOXO3 mRNA (PMID 29432896)
- [the compound results in increased abundance of 1-hydroxypyrene] which results in decreased expression of FOXP3 mRNA (PMID 30951957)
- [Gasoline results in increased abundance of [Particulate Matter co-treated with the compound]] which results in increased expression of FSCN1 mRNA (PMID 29432896)
- [[Gasoline co-treated with 1-Butanol] results in increased abundance of [Particulate Matter co-treated with the compound]] which results in increased expression of FST mRNA (PMID 29432896)
- [[Gasoline co-treated with Ethanol] results in increased abundance of [Particulate Matter co-treated with the compound]] which results in increased expression of FST mRNA (PMID 29432896)
- [[Gasoline co-treated with isobutyl alcohol] results in increased abundance of [Particulate Matter co-treated with the compound]] which results in increased expression of FST mRNA (PMID 29432896)
- [Gasoline results in increased abundance of [Particulate Matter co-treated with the compound]] which results in increased expression of FST mRNA (PMID 29432896)
- [the compound results in increased abundance of 1-hydroxypyrene] which results in increased expression of FST protein (PMID 31228248)
- [the compound results in increased abundance of 3-hydroxybenz(a)anthracene] which results in increased expression of FST protein (PMID 31228248)
- [the compound results in increased abundance of 3-hydroxybenzo(a)pyrene] which results in increased expression of FST protein (PMID 31228248)
- [[Gasoline co-treated with Ethanol] results in increased abundance of [Particulate Matter co-treated with the compound]] which results in increased expression of FSTL1 mRNA (PMID 29432896)
- [Gasoline results in increased abundance of [Particulate Matter co-treated with the compound]] which results in increased expression of FSTL1 mRNA (PMID 29432896)
- [[Gasoline co-treated with 1-Butanol] results in increased abundance of [Particulate Matter co-treated with the compound]] which results in increased expression of FSTL3 mRNA (PMID 29432896)
- [[Gasoline co-treated with isobutyl alcohol] results in increased abundance of [Particulate Matter co-treated with the compound]] which results in increased expression of FTSJ1 mRNA (PMID 29432896)
- [Gasoline results in increased abundance of [Particulate Matter co-treated with the compound]] which results in increased expression of FTSJ1 mRNA (PMID 29432896)
- [[Gasoline co-treated with Ethanol] results in increased abundance of [Particulate Matter co-treated with the compound]] which results in decreased expression of FXR1 mRNA (PMID 29432896)
- [Gasoline results in increased abundance of [Particulate Matter co-treated with the compound]] which results in decreased expression of FXR1 mRNA (PMID 29432896)
- [[Gasoline co-treated with 1-Butanol] results in increased abundance of [Particulate Matter co-treated with the compound]] which results in increased expression of FXYD5 mRNA (PMID 29432896)
- [[Gasoline co-treated with 1-Butanol] results in increased abundance of [Particulate Matter co-treated with the compound]] which results in increased expression of G0S2 mRNA (PMID 29432896)
- [[Gasoline co-treated with Ethanol] results in increased abundance of [Particulate Matter co-treated with the compound]] which results in increased expression of G6PC3 mRNA (PMID 29432896)
- [[Gasoline co-treated with 1-Butanol] results in increased abundance of [Particulate Matter co-treated with the compound]] which results in increased expression of GADD45A mRNA (PMID 29432896)
- [[Gasoline co-treated with Ethanol] results in increased abundance of [Particulate Matter co-treated with the compound]] which results in increased expression of GADD45A mRNA (PMID 29432896)
- [[Gasoline co-treated with isobutyl alcohol] results in increased abundance of [Particulate Matter co-treated with the compound]] which results in increased expression of GADD45A mRNA (PMID 29432896)
- [Gasoline results in increased abundance of [Particulate Matter co-treated with the compound]] which results in increased expression of GADD45A mRNA (PMID 29432896)
- [[Gasoline co-treated with 1-Butanol] results in increased abundance of [Particulate Matter co-treated with the compound]] which results in increased expression of GADD45B mRNA (PMID 29432896)
- [[Gasoline co-treated with isobutyl alcohol] results in increased abundance of [Particulate Matter co-treated with the compound]] which results in decreased expression of GALNT11 mRNA (PMID 29432896)
- [Gasoline results in increased abundance of [Particulate Matter co-treated with the compound]] which results in increased expression of GARS1 mRNA (PMID 29432896)
- [[Gasoline co-treated with 1-Butanol] results in increased abundance of [Particulate Matter co-treated with the compound]] which results in decreased expression of GAS1 mRNA (PMID 29432896)
- [[Gasoline co-treated with Ethanol] results in increased abundance of [Particulate Matter co-treated with the compound]] which results in decreased expression of GAS1 mRNA (PMID 29432896)
- [Gasoline results in increased abundance of [Particulate Matter co-treated with the compound]] which results in decreased expression of GAS1 mRNA (PMID 29432896)
- [[Gasoline co-treated with 1-Butanol] results in increased abundance of [Particulate Matter co-treated with the compound]] which results in increased expression of GAS6 mRNA (PMID 29432896)
- [[Gasoline co-treated with Ethanol] results in increased abundance of [Particulate Matter co-treated with the compound]] which results in increased expression of GAS6 mRNA (PMID 29432896)
- [[Gasoline co-treated with Ethanol] results in increased abundance of [Particulate Matter co-treated with the compound]] which results in increased expression of GATD1 mRNA (PMID 29432896)
- [[Gasoline co-treated with 1-Butanol] results in increased abundance of [Particulate Matter co-treated with the compound]] which results in increased expression of GBP1 mRNA (PMID 29432896)
- [[Gasoline co-treated with isobutyl alcohol] results in increased abundance of [Particulate Matter co-treated with the compound]] which results in increased expression of GBP1 mRNA (PMID 29432896)
- [[Gasoline co-treated with 1-Butanol] results in increased abundance of [Particulate Matter co-treated with the compound]] which results in increased expression of GCLM mRNA (PMID 29432896)
- [[Gasoline co-treated with 1-Butanol] results in increased abundance of [Particulate Matter co-treated with the compound]] which results in increased expression of GDF15 mRNA (PMID 29432896)
- [Gasoline results in increased abundance of [Particulate Matter co-treated with the compound]] which results in increased expression of GDF15 mRNA (PMID 29432896)
- [[Gasoline co-treated with 1-Butanol] results in increased abundance of [Particulate Matter co-treated with the compound]] which results in increased expression of GIPC1 mRNA (PMID 29432896)
- [[Gasoline co-treated with 1-Butanol] results in increased abundance of [Particulate Matter co-treated with the compound]] which results in increased expression of GJB2 mRNA (PMID 29432896)
- [[Gasoline co-treated with isobutyl alcohol] results in increased abundance of [Particulate Matter co-treated with the compound]] which results in increased expression of GJB2 mRNA (PMID 29432896)
- [Gasoline results in increased abundance of [Particulate Matter co-treated with the compound]] which results in increased expression of GJB2 mRNA (PMID 29432896)
- [Gasoline results in increased abundance of [Particulate Matter co-treated with the compound]] which results in increased expression of GJB3 mRNA (PMID 29432896)
- [[Gasoline co-treated with 1-Butanol] results in increased abundance of [Particulate Matter co-treated with the compound]] which results in increased expression of GLB1 mRNA (PMID 29432896)
- [Gasoline results in increased abundance of [Particulate Matter co-treated with the compound]] which results in increased expression of GLB1 mRNA (PMID 29432896)
- [[Gasoline co-treated with 1-Butanol] results in increased abundance of [Particulate Matter co-treated with the compound]] which results in increased expression of GLDC mRNA (PMID 29432896)
- [[Gasoline co-treated with Ethanol] results in increased abundance of [Particulate Matter co-treated with the compound]] which results in increased expression of GLDC mRNA (PMID 29432896)
- [[Gasoline co-treated with isobutyl alcohol] results in increased abundance of [Particulate Matter co-treated with the compound]] which results in increased expression of GLDC mRNA (PMID 29432896)
- [Gasoline results in increased abundance of [Particulate Matter co-treated with the compound]] which results in increased expression of GLDC mRNA (PMID 29432896)
- [[Gasoline co-treated with 1-Butanol] results in increased abundance of [Particulate Matter co-treated with the compound]] which results in increased expression of GLIPR1 mRNA (PMID 29432896)
- [[Gasoline co-treated with Ethanol] results in increased abundance of [Particulate Matter co-treated with the compound]] which results in increased expression of GLIPR1 mRNA (PMID 29432896)
- [[Gasoline co-treated with 1-Butanol] results in increased abundance of [Particulate Matter co-treated with the compound]] which results in decreased expression of GLIPR2 mRNA (PMID 29432896)
- [[Gasoline co-treated with isobutyl alcohol] results in increased abundance of [Particulate Matter co-treated with the compound]] which results in decreased expression of GLIPR2 mRNA (PMID 29432896)
- [[Gasoline co-treated with 1-Butanol] results in increased abundance of [Particulate Matter co-treated with the compound]] which results in decreased expression of GLIS3 mRNA (PMID 29432896)
- [[Gasoline co-treated with Ethanol] results in increased abundance of [Particulate Matter co-treated with the compound]] which results in decreased expression of GLIS3 mRNA (PMID 29432896)
- [[Gasoline co-treated with isobutyl alcohol] results in increased abundance of [Particulate Matter co-treated with the compound]] which results in decreased expression of GLIS3 mRNA (PMID 29432896)
- [Gasoline results in increased abundance of [Particulate Matter co-treated with the compound]] which results in decreased expression of GLIS3 mRNA (PMID 29432896)
- [[Gasoline co-treated with isobutyl alcohol] results in increased abundance of [Particulate Matter co-treated with the compound]] which results in decreased expression of GLMP mRNA (PMID 29432896)

Compound: Polycyclic Aromatic Hydrocarbons (MeSH D011084)
